DDX19B: innate immunity interactions
Curated in InnateDB. Organism: Homo sapiens.

APP physically associates with DDX19B (physical association). protein array, PMID 21832049